# FAP: INSR
Organism: Homo sapiens
SIGNOR pathway: SIGNOR-FI

Causal relations, from stimulus to outcome:
- INS (Insulin) increases the expression of PPARG by transcriptional regulation (indirect).
  Evidence (PMID 11279134; Mus musculus, 3T3-L1 cell): The differentiation of 3t3-l1 preadipocytes is regulated in part by a cascade of transcriptional events involving activation of the ccaat/enhancer-binding proteins (c/ebps) and peroxisome proliferator-activated receptor gamma (ppargamma) by dexamethasone (dex), 3-isobutyl-1-methylxanthine (mix), and insulin
- INS up-regulates the activity of INSR by binding.
  Evidence (PMID 16956584; Cricetulus griseus): Insulin binds to the alpha subunit of the insulin receptor (IR) on the cell surface.
  Evidence (PMID 2550426; Homo sapiens): Our previous studies indicated that amino acid residues 240-250 in the cysteine-rich region of the human insulin receptor alpha-subunit constitute a site in which insulin binds.
- INS up-regulates AKT (protein family) (indirect).
  Evidence (PMID 12530968; Mus musculus): The forkhead transcription factor foxo1 is regulated by insulin via akt-dependent phosphorylation and nuclear exclusion.
- INS down-regulates the activity of FOXO1 (indirect).
  Evidence (PMID 10358076; Homo sapiens): Insulin disrupts irs-dependent transactivation by fkhr, and phosphorylation of ser-256 by pkb is necessary and sufficient to mediate this effect.
- INS down-regulates GATA2 (indirect).
  Evidence (PMID 15837948; Homo sapiens, monocyte): We show that insulin induces gata2 phosphorylation on serine 401 in a pi-3k/akt-dependent manner. Insulin-dependent phosphorylation of serine 401 impairs gata2 translocation to the nucleus and its dna binding activity
- INSR (Insulin receptor) up-regulates the activity of INSR by phosphorylation at Tyr1190 (DIYETDYyRKGGKGL), Tyr1361 (SYEEHIPyTHMNGGK), Tyr1185 (FGMTRDIyETDYYRK), Tyr1189 (RDIYETDyYRKGGKG), Tyr992 (DGPLGPLyASSNPEY), Tyr1355 (SLGFKRSyEEHIPYT), Tyr999 (YASSNPEyLSASDVF), Tyr1011 (DVFPCSVyVPDEWEV).
  Evidence (PMID 2449432; in vitro): We identified the major autophosphorylation sites in the insulin receptor and correlated their phosphorylation with the phosphotransferase activity of the receptor on synthetic peptides. We conclude that 1) autophosphorylation of the insulin receptor begins by phosphorylation of Tyr-1146 and either Tyr-1150 or Tyr-1151;
  Evidence (PMID 3166375; in vitro): This approach revealed that insulin stimulates autophosphorylation of the insulin-receptor beta-subunit in vitro on at least seven tyrosine residues distributed among three distinct domainsAt least two further tyrosine residues appeared to be phosphorylated after those in domains 2 and 3. These residues probably residue within a domain lying in close proximity to the inner face of the plasma membrane containing tyrosines 953, 960 and 972
- INSR up-regulates the activity of PI3K (complex) by phosphorylation at Tyr607 (NENTEDQySLVEDDE), Tyr368 (STKMHGDyTLTLRKG), Tyr580 (LRKTRDQyLMWLTQK).
  Evidence (PMID 8385099; Chlorocebus aethiops, COS-7 cell): The alpha-type 85-kDa subunit of phosphatidylinositol 3-kinase is phosphorylated at tyrosines 368, 580, and 607 by the insulin receptor.
- GATA2 (Endothelial transcription factor GATA-2) down-regulates the activity of PPARG.
  Evidence (PMID 20510530; Homo sapiens): GATA2 interacts directly with PPARG and C/EBP a , which may deplete PPARG involved in the promotion of adipogenesis
- GATA2 increases the expression of GATA2 by transcriptional regulation (indirect).
  Evidence (PMID 27545880; Homo sapiens): GATA-2 phosphorylation facilitates GATA-2 chromatin occupancy at GATA-2 target genes. GATA-2 stimulates GATA2 transcription through positive autoregulation
- GATA2 down-regulates the quantity of PPARG by transcriptional regulation.
  Evidence (PMID 19772889; Homo sapiens): These findings indicate that fatty marrow replacement in AA patients can be explained by downregulation of GATA-2 and overexpression of PPARgamma in MSCs. Decreased expression of GATA-2 might be responsible for the pathogenesis and development of the clinical features of the disease.
- GATA2 down-regulates Adipogenesis (phenotype) (indirect).
  Evidence (PMID 11021798; Mus musculus): Constitutive gata-2 and gata-3 expression suppressed adipocyte differentiation and trapped cells at the preadipocyte stage.
- PPARG (Peroxisome proliferator-activated receptor gamma) up-regulates Adipogenesis (phenotype) (indirect).
  Evidence (PMID 16150867; Mus musculus): Adipocyte differentiation is regulated largely through the actions of the peroxisome proliferator-activated receptor (PPAR) gamma nuclear receptor
- FOXO1 (Forkhead box protein O1) represses the expression of PPARG by transcriptional regulation (indirect).
  Evidence (PMID 16670091; Rattus norvegicus): FOXO1 coexpression dose-dependently repressed transcription from either the PPARgamma 1 or PPARgamma2 promoter reporter by 65%, whereas insulin (100 nm, 20-24 h) either partially or completely reversed this effect.
- FOXO1 down-regulates Adipogenesis (phenotype) (indirect).
  Evidence (PMID 12530968; Mus musculus): The present data provide a direct link between insulin signaling through Irs _ PI 3-kinase _ Akt and adipogenesis through Foxo1 phosphorylation. Inhibition of Foxo1 via phosphorylation appears to be required during the clonal expansion phase, and our data show that unrestrained Foxo1 activity prevents terminal differentiation.
  Evidence (PMID 12530968; Mus musculus): Constitutively active Foxo1 prevents the differentiation of preadipocytes, while dominant-negative Foxo1 restores adipocyte differentiation of fibroblasts from insulin receptor-deficient mice.
  Evidence (PMID 18423396; Mus musculus): Akt1/Pkb-alpha was found to be the major regulator of phosphorylation and nuclear export of Foxo1, whose presence in the nucleus strongly attenuates adipocyte differentiation.
- AKT (protein family: AKT1, AKT2, AKT3) down-regulates the activity of FOXO1 by phosphorylation at Thr24 (LPRPRSCtWPLPRPE), Ser319 (TFRPRTSsNASTISG), Ser256 (SPRRRAAsMDNNSKF).
  Evidence (PMID 21440011; Homo sapiens): Phosphorylation of FoxOs by Akt inhibits transcriptional functions of FoxOs and contributes to cell survival, growth and proliferation.The PI3K/Akt signaling regulates cell proliferation and survival in part by phosphorylating FoxOs to promote their interaction with 14-3-3 protein that results in nuclear exclusion and eventual ubiquitin proteasome pathway (UPP)-dependent degradation of FoxOs
  Evidence (PMID 21798082; Homo sapiens): Akt inactivates protein degradation by phosphorylating and thus repressing the transcription factors of the foxo family, and stimulates protein synthesis via the mammalian target of rapamycin (mtor) and glycogen synthase kinase 3b (gsk3b).
  Evidence (PMID 18423396; Mus musculus, MEF cell): Akt1/PKBalpha was found to be the major regulator of phosphorylation and nuclear export of FoxO1, whose presence in the nucleus strongly attenuates adipocyte differentiation
  Evidence (PMID 10377430; in vitro, CV-1 cell): Here we show that the activation of phosphatidylinositol 3 (PI3) kinase by extracellular growth factors induces phosphorylation, nuclear export, and transcriptional inactivation of FKHR1, a member of the FKHR subclass of the forkhead family of transcription factors. Protein kinase B (PKB)/Akt, a key mediator of PI3 kinase signal transduction, phosphorylated recombinant FKHR1 in vitro at threonine-24 and serine-253. Mutants FKHR1(T24A), FKHR1(S253A), and FKHR1(T24A/S253A) were resistant to both PKB/Akt-mediated phosphorylation and PI3 kinase-stimulated nuclear export.
  Evidence (PMID 11237865; Homo sapiens): The transcription factor, forkhead in rhabdomyosarcoma (fkhr), is phosphorylated at three amino acid residues (thr-24, ser-256 and ser-319) by protein kinase b (pkb)alpha.Fkhr (forkhead in rhabdomyosarcoma), afx (all1 fused gene from chromosome x) and fkhrl1 (fkhr-like 1) are phosphorylated directly by pkb in cells, preventing them from stimulating gene transcription and leading to their exit from the nucleus
  Evidence (PMID 10377430; in vitro, CV-1 cell): Here we show that the activation of phosphatidylinositol 3 (PI3) kinase by extracellular growth factors induces phosphorylation, nuclear export, and transcriptional inactivation of FKHR1, a member of the FKHR subclass of the forkhead family of transcription factors. Protein kinase B (PKB)/Akt, a key mediator of PI3 kinase signal transduction, phosphorylated recombinant FKHR1 in vitro at threonine-24 and serine-253. Mutants FKHR1(T24A), FKHR1(S253A), and FKHR1(T24A/S253A) were resistant to both PKB/Akt-mediated phosphorylation and PI3 kinase-stimulated nuclear export. These results indicate that phosphorylation by PKB/Akt negatively regulates FKHR1 by promoting export from the nucleus.
  Evidence (PMID 30519351; Homo sapiens, PANC-1 cell): The results showed that TNC induced the cytoplasmic translocation of pFOXO1 via regulation of AKT activation. As shown in Fig. 3C, stimulation of PANC-1 cells with exogenous TNC markedly increased the phosphorylation of AKT and FOXO1. Our study showed that pFOXO1 translocates from the nucleus to the cell cytoplasm after exogenous TNC treatment, which indicates that its transcriptional activity was inhibited.
- AKT (protein family) down-regulates FOXO1 by relocalization.
  Evidence (PMID 18423396; Mus musculus, MEF cell): Akt1/PKBalpha was found to be the major regulator of phosphorylation and nuclear export of FoxO1, whose presence in the nucleus strongly attenuates adipocyte differentiation
- AKT (protein family) down-regulates the activity of GATA2 by phosphorylation at Ser401 (QTRNRKMsNKSKKSK).
  Evidence (PMID 15837948; Homo sapiens, monocyte; PI-3K/Akt-dependent manner.): We show that insulin induces gata2 phosphorylation on serine 401 in a pi-3k/akt-dependent manner. Insulin-dependent phosphorylation of serine 401 impairs gata2 translocation to the nucleus and its dna binding activity
- AKT (protein family) down-regulates the activity of FOXA2 by phosphorylation at Thr156 (KTYRRSYtHAKPPYS).
  Evidence (PMID 14500912; Homo sapiens): Foxa-2 physically interacts with Akt, a key mediator of the phosphatidylinositol 3-kinase pathway and is phosphorylated at a single conserved site (T156) that is absent in Foxa-1 and Foxa-3 proteins. This Akt phosphorylation site in Foxa-2 is highly conserved from mammals to insects. Mutant Foxa-2T156A is resistant to Akt-mediated phosphorylation, nuclear exclusion, and transcriptional inactivation of Foxa-2-regulated gene expression.
- AKT (protein family) down-regulates FOXA2 by phosphorylation.
  Evidence (PMID 14500912; Homo sapiens): Foxa-2 physically interacts with Akt, a key mediator of the phosphatidylinositol 3-kinase pathway and is phosphorylated at a single conserved site (T156) that is absent in Foxa-1 and Foxa-3 proteins. This Akt phosphorylation site in Foxa-2 is highly conserved from mammals to insects. Mutant Foxa-2T156A is resistant to Akt-mediated phosphorylation, nuclear exclusion, and transcriptional inactivation of Foxa-2-regulated gene expression.
- AKT (protein family) represses the expression of INSIG2 (indirect).
  Evidence (PMID 21723501; Mus musculus): MTORC1 activation is not sufficient to stimulate hepatic SREBP1c in the absence of Akt signaling, revealing the existence of an additional downstream pathway also required for this induction. We provide evidence that this mTORC1-independent pathway involves Akt-mediated suppression of Insig2a, a liver-specific transcript encoding the SREBP1c inhibitor INSIG2.
- AKT (protein family) down-regulates the activity of INSIG2 (indirect).
  Evidence (PMID 21723501; Mus musculus, liver): MTORC1 activation is not sufficient to stimulate hepatic SREBP1c in the absence of Akt signaling, revealing the existence of an additional downstream pathway also required for this induction. We provide evidence that this mTORC1-independent pathway involves Akt-mediated suppression of Insig2a, a liver-specific transcript encoding the SREBP1c inhibitor INSIG2.
- FOXA2 (Hepatocyte nuclear factor 3-beta) increases the expression of DLK1 by transcriptional regulation.
  Evidence (PMID 12865419; Mus musculus): Taken together, these data suggest that Foxa-2 is a direct transcriptional activator of the Pref-1 gene.
- INSIG2 (Insulin-induced gene 2 protein) down-regulates the activity of SCAP by binding.
  Evidence (PMID 12242332; Cricetulus griseus, CHO cell): insig-2, a second protein of the endoplasmic reticulum that blocks the processing of sterol regulatory element-binding proteins (SREBPs) by binding to SCAP (SREBP cleavage-activating protein) in a sterol-regulated fashion, thus preventing it from escorting SREBPs to the Golgi.
- PI3K (complex: PIK3R1, PIK3CA) up-regulates the activity of AKT (protein family) (indirect).
  Evidence (PMID 19573809; Homo sapiens, breast cancer cell): However, here we show through phosphoprotein profiling and functional genomic studies that many PIK3CA mutant cancer cell lines and human breast tumors exhibit only minimal AKT activation and a diminished reliance on AKT for anchorage-independent growth
  Evidence (PMID 12167717; Homo sapiens): PKB induction requires phosphorylation of two critical residues, threonine 308 in the activation loop and serine 473 near the carboxyl terminus. Membrane localization of PKB was found to be a primary determinant of serine 473 phosphorylation. PI3K activity was equally important for promoting phosphorylation of serine 473,
- PI3K (complex) up-regulates the activity of AKT (protein family) by phosphorylation.
  Evidence (PMID 15526160; Homo sapiens): C-Kit promotes survival via PI3-kinase-dependent activation of Akt and phosphorylation of Bad, a pro-apoptotic molecule, at S136 in vivo.
- PI3K (complex) up-regulates the quantity of PIP3 (small molecule) by chemical modification.
  Evidence (PMID 24647478; Homo sapiens): Stimulation of tyrosine kinase receptors initiates a signaling cascade that activates pi3k. Activated pi3k uses pip2 to generate pip3, 24647478
  Evidence (PMID 12040186; Homo sapiens): The activated PI3K converts the plasma membrane lipid phosphatidylinositol-4,5-bisphosphate [PI(4,5)P2] to phosphatidylinositol-3,4,5-trisphosphate [PI(3,4,5)P3].
- PI3K (complex) up-regulates the quantity of PIP3 (small molecule).
  Evidence (PMID 21798082; Homo sapiens): Phosphorylated irs then acts as docking site to recruit and activate phosphatidylinositol-3-kinase (pi3k) which phosphorylates membrane phospholipids, generating phosphoinositide-3,4,5-triphosphate (pip3) from phosphoinositide-4,5-biphosphate. (pip2).
- PIP3 (small molecule) up-regulates the activity of AKT (protein family) by relocalization.
  Evidence (PMID 23633519; Homo sapiens, prostate gland cancer cell): Akt is a serine-threonine protein kinase that plays important roles in cell growth, proliferation and apoptosis. It is activated after binding to phosphatidylinositol phosphates pips) with phosphate groups at positions 3,4 and 3,4,5 on the inositol ring.
  Evidence (PMID 23119004; Homo sapiens): Binding of IGF to IGF-1R activates PI3K to generate PIP3 which in turn recruits and activates proteins that contain a pleckstrin homology ph) domain, including AKT and PDK1.
- PIP3 (small molecule) up-regulates AKT (protein family) by relocalization.
  Evidence (PMID 8645147; Rattus norvegicus): Activated hyperphosphorylated Akt-1 bound to Ptd Ins(3,4,5)P3 -containing vesicles in a similar manner to the inactive dephosphorylated enzyme
- PIP3 (small molecule) up-regulates the activity of PDPK1 by chemical activation.
  Evidence (PMID 9094314; in vitro): We tested the kinase in the presence of several inositol phospholipids and found that only low micromolar concentrations of the D enantiomers of either phosphatidylinositol 3,4,5-triphosphate (PtdIns(3,4,5)P3) or PtdIns(3,4)P2 were effective in potently activating the kinase, which has been named PtdIns(3,4,5)P3-dependent protein kinase-1 (PDK1)
  Evidence (PMID 19951971; Homo sapiens): PIP3 recruits PDK1 and AKT to the plasma membrane, where PDK1 phosphorylates AKT on Thr308 in the activation loop of the kinase domain.
- PIP3 (small molecule) up-regulates the activity of PDPK1 by relocalization.
  Evidence (PMID 21798082; Homo sapiens): Pip3 acts in turn as a docking site for two kinases, phosphoinositide-dependent kinase 1 (PDK1) and AKT, and the subsequent phosphorylation of AKT at serine 308 by PDK1, leading to AKT activation.
  Evidence (PMID 9637919; Chlorocebus aethiops): In response to PDGF, binding of ptdlns (3,4,5)p3 and/or ptdlns(3,4)p2 to the PH domain of PDK-1 causes its translocation to the plasma membrane where it co-localises with PKB, significantly contributing to the scale of PKB activation.
- DLK1 (Protein delta homolog 1) down-regulates Adipogenesis (phenotype) (indirect).
  Evidence (PMID 8500166; Mus musculus): This indicates that pref-1 functions as a negative regulator of adipocyte differentiation, possibly in a manner analogous to EGF-like proteins that govern cell fate decisions in invertebrates.
  Evidence (PMID 22640926; Homo sapiens): We conclude that DLK1(PREF1) is well expressed in human ASC and acts as a negative regulator of adipogenesis.
- SCAP (Sterol regulatory element-binding protein cleavage-activating protein) up-regulates the activity of SREBF1 by relocalization.
  Evidence (PMID 12202038; Cricetulus griseus, CHO cell): SCAP contains two domains: an NH2-terminal membrane attachment domain with eight membrane-spanning helices (Nohturfft et al., 1998b) and a long COOH-terminal extension that contains multiple copies of a WD40 repeat sequence, which forms a propeller-like structure that binds to the COOH-terminal domains of the SREBPs, thereby permitting the escort function
- SCAP up-regulates the activity of SREBF1 by binding.
  Evidence (PMID 12242332; Cricetulus griseus): Insig-2, a second protein of the endoplasmic reticulum that blocks the processing of sterol regulatory element-binding proteins (SREBPs) by binding to SCAP (SREBP cleavage-activating protein) in a sterol-regulated fashion, thus preventing it from escorting SREBPs to the Golgi. By blocking this movement, insig-2, like the previously described insig-1, prevents the proteolytic processing of SREBPs by Golgi enzymes, thereby blocking cholesterol synthesis.
- PDPK1 (3-phosphoinositide-dependent protein kinase 1) up-regulates the activity of AKT (protein family) by phosphorylation at Thr308 (KDGATMKtFCGTPEY).
  Evidence (PMID 15718470; Homo sapiens): Akt/PKB activation requires the phosphorylation of Thr308 in the activation loop by the phosphoinositide-dependent kinase 1 (PDK1) and Ser473 within the carboxyl-terminal hydrophobic motif by an unknown kinase.
  Evidence (PMID 15743829; Homo sapiens): 3-phosphoinositide-dependent kinase 1 (PDK1) phosphorylates the activation loop of a number of protein serine/threonine kinases of the AGC kinase superfamily, including protein kinase B (PKB; also called Akt),
  Evidence (PMID 10226025; Rattus norvegicus, brain): Protein kinase B (PKB) is activated by phosphorylation of Thr308 and of Ser473. Thr308 is phosphorylated by the 3-phosphoinositide-dependent protein kinase-1 (PDK1) but the identity of the kinase that phosphorylates Ser473 (provisionally termed PDK2) is unknown.
  Evidence (PMID 9512493; Homo sapiens, muscle, skeletal muscle, myotube): The activation of PKBbeta and PKBamma by PDK11 was accompanied by the phosphorylation of the residues equivalent to Thr308 in PKBalpha, namely Thr309 (PKBbeta) and Thr305 (PKBgamma)
  Evidence (PMID 12808134; Mus musculus): Akt1 and akt2 are phosphorylated and activated by the protein kinase pdk1 at thr-308 or thr-309, respectively, in the activation t-loop, and further activation occurs through phosphorylation at ser-473 or ser-474, respectively. In this paper, we demonstrate that this is indeed the case, and report the purification and initial characterization of a 3 phosphoinositide-dependent protein kinase, pdk1, which activates pkb by phosphorylating it at thr308. Akt is directly phosphorylated and activated by pdk1. Akt/pkb activation requires the phosphorylation of thr308 in the activation loop by the phosphoinositide-dependent kinase 1 (pdk1).
- PDPK1 up-regulates AKT (protein family) by phosphorylation.
  Evidence (PMID 21798082; Homo sapiens): Positive feedback involves mtorc2, which phosphorylates akt at serine 473, a phosphorylation required for maximum activation of akt in addition to phosphorylation at threonine 308 by pdk1.
- PDPK1 destabilizes PDPK1 by phosphorylation at Ser241 (SKQARANsFVGTAQY).
  Evidence (PMID 12177059; in vitro): PDK1 kinase activity is negatively regulated by binding to 14-3-3 through the PDK1 autophosphorylation site Ser-241. PDK1 binds to 14-3-3 in vivo and in vitro through the residues surrounding the autophosphorylation site Ser-241 and that the association is achieved only when Ser-241 has been phosphorylated
- PDPK1 up-regulates the activity of PDPK1 by phosphorylation at Ser241 (SKQARANsFVGTAQY).
  Evidence (PMID 11481331; Homo sapiens): In terms of the modulation of PDK1 activity by reversible phosphorylation, five pS sites have been identified on PDK1 in vivo, but only one of these sites, Ser-241 in the activation loop of PDK1, is essential for activity. It seems likely that PDK1 autophosphorylates itself on this residue.
  Evidence (PMID 10455013; Homo sapiens): Pdk1 is itself phosphorylated in vivo and whether phosphorylation plays a role in regulating its activity/ phosphorylation of ser-241 is essential for the activity of 3-phosphoinositide-dependent protein kinase-1
- PDPK1 acts, with unknown effect, on PDPK1 by phosphorylation at Ser410 (GLPQRSGsNIEQYIH), Ser25 (VVLCSCPsPSMVRTQ), Ser396 (SSSSSSHsLSASDTG), Ser393 (MQVSSSSsSHSLSAS).
  Evidence (PMID 10455013; Homo sapiens): 3-phosphoinositide-dependent protein kinase-1 (pdk1) expressed in unstimulated 293 cells was phosphorylated at ser-25, ser-241, ser-393, ser-396 and ser-410 and the level of phosphorylation of each site was unaffected by stimulation with insulin-like growth factor-1. Mutation of ser-241 to ala abolished pdk1 activity, whereas mutation of the other phosphorylation sites individually to ala did not affect pdk1 activity
- SREBF1 (Sterol regulatory element-binding protein 1) up-regulates the activity of PPARG (indirect).
  Evidence (PMID 9539737; Mus musculus): Finally, we demonstrate directly that cells expressing ADD1/SREBP1 produce and secrete lipid molecule(s) that bind directly to PPARgamma, displacing the binding of radioactive thiazolidinedione ligands

Genes: AKT1, AKT2, AKT3, DLK1, FOXA2, FOXO1, GATA2, INS, INSIG2, INSR, PDPK1, PIK3CA, PIK3R1, PPARG, SCAP, SREBF1